The origins of Etn moieties in plant phospholipids
Mitochondrial Phosphatidylserine Decarboxylase from Higher Plants.  Functional Complementation in Yeast, Localization in Plants, and  Overexpression in  Arabidopsis. Denis Rontein, et al. Plant Physiol. 2003 Jul;132(3):1678-1687. PMC167104, F1

The origins of Etn moieties in plant phospholipids. Dotted arrows show the Kennedy pathway, which proceeds from Etn to PtdEtn via phospho and CDP derivatives of Etn. CDP-DAG, CDP diacylglycerol; CMP, cytidine 5′-phosphate; P, phospho; Ptd, phosphatidyl; SDC, Ser decarboxylase; PSD, Ptd-Ser decarboxylase; PSS, Ptd-Ser synthase; BE, base exchange. Note that when PSD and base exchange act together, they constitute a cycle.
